1-(11Z,14Z-eicosadienoyl)-2-(9Z,12Z-octadecadienoyl)-sn-glycero-3-phosphoethanolamine (cpd25224) in ModelSEED biochemistry

formula C43H78NO8P, charge 0, mass 767.0; SMILES CCCCC/C=C\C/C=C\CCCCCCCCCC(=O)OC[C@H](COP(=O)([O-])OCC[NH3+])OC(=O)CCCCCCC/C=C\C/C=C\CCCCC; InChIKey WRUBGMUVEQZROH-OOFVPZMUSA-N

Synonyms: 1-(11Z,14Z-icosadienoyl)-2-(9Z,12Z-octadecadienoyl)-sn-glycero-3-phosphoethanolamine; 1-20:2-2-18:2-phosphatidylethanolamine; 20:2-18:2-PE; phosphatidylethanolamine (1-20:2-2-18:2)

MetaCyc CPD-8387

Formed in:
- H2O [inside] + ATP [inside] + 1-(11Z,14Z-eicosadienoyl)-2-(9Z,12Z-octadecadienoyl)-sn-glycero-3-phosphoethanolamine [inside] => ADP [inside] + Phosphate [inside] + H+ [inside] + 1-(11Z,14Z-eicosadienoyl)-2-(9Z,12Z-octadecadienoyl)-sn-glycero-3-phosphoethanolamine [outside] (rxn18315, EC 3.6.3.1)
- H+ + 1-(11Z,14Z-eicosadienoyl)-2-(9Z,12Z-octadecatrienoyl)-sn-glycero-3-phosphoserine => CO2 + 1-(11Z,14Z-eicosadienoyl)-2-(9Z,12Z-octadecadienoyl)-sn-glycero-3-phosphoethanolamine (rxn36973, EC 4.1.1.65)
Consumed in:
- L-Serine + 1-(11Z,14Z-eicosadienoyl)-2-(9Z,12Z-octadecadienoyl)-sn-glycero-3-phosphoethanolamine <=> Aminoethanol + 1-(11Z,14Z-eicosadienoyl)-2-(9Z,12Z-octadecatrienoyl)-sn-glycero-3-phosphoserine (rxn23690, EC 2.7.8.29)